MNXR142992: Glycogen (n=1500 repeat units) (glc alpha 1,4/6 glc) exchange

Reaction: Glycogen (n=1500 repeat units) (glc alpha 1,4/6 glc) (MNXM148270) [side 1] = Glycogen (n=1500 repeat units) (glc alpha 1,4/6 glc) (MNXM148270) [side 2]
Mass and charge balanced. Transport between compartments.

The same reaction in each source database:
- BiGG EX_glycogen1500_e (Glycogen (n=1500 repeat units) (glc alpha 1,4/6 glc) exchange): Glycogen (n=1500 repeat units) (glc alpha 1,4/6 glc) [model boundary] = Glycogen (n=1500 repeat units) (glc alpha 1,4/6 glc) [extracellular]
